m-Tolualdehyde (cpd04447) in ModelSEED biochemistry

formula C8H8O, charge 0, mass 120.0; SMILES Cc1cccc(C=O)c1; InChIKey OVWYEQOVUDKZNU-UHFFFAOYSA-N

Synonyms: 3-Methylbenzaldehyde; 3-methylbenzaldehyde; 3-tolualdehyde; 3-tolylaldehyde; m-methylbenzaldehyde; m-tolyl aldehyde; m-tolylaldehyde

KEGG C07209; MetaCyc CPD-8774; BiGG 3mbzald

Formed in:
- NAD + 3-methylbenzylalcohol <=> NADH + H+ + m-Tolualdehyde (rxn03649, EC 1.1.1.90)
Consumed in:
- H2O + NADP + m-Tolualdehyde => NADPH + 2 H+ + m-toluate (rxn03935, EC 1.2.1.28, 1.2.1.7)
- H2O + NAD + m-Tolualdehyde => NADH + 2 H+ + m-toluate (rxn12781, EC 1.2.1.7)